Reaction: CDP + thioredoxin dithiol = dCDP + trdox + H2O
Not balanced or not checked.

The same reaction in each source database:
- ModelSEED: CDP + thioredoxin-dithiol = H2O + dCDP + trdox

Names: Ribonucleoside-diphosphate reductase large chain 1; RNR1_3

Source identifiers: ModelSEED rxn13080
MetaNetX MNXR137339
